Pathway figure: sFgl2 from sFgl2-MSCs binds neutrophil CD32b, activating the TGF- Beta-Smad2/3 pathway
Paper: Overexpression of Soluble Fibrinogen-like Protein 2 in MSCs Ameliorates Renal Ischemia-Reperfusion Injury in Mice by Modulating Neutrophils. Guo-Shan Chen, et al. Balkan Med J. 2026 Mar;43(3). PMC12946533, F7
Automatic matches of the figure's words to Homo sapiens gene names (unchecked): MPO, TGFB1, SMAD3, SMAD2
Automatic matches of the figure's words to Mus musculus gene names (unchecked): Mpo, Il1, Tgfb1, Smad3, Smad2

Caption: sFgl2 from sFgl2-MSCs binds neutrophil CD32b, activating the TGF- β-Smad2/3 pathway. This promotes an N- to N2-like phenotypic shift, modulates NETs-associated processes, and fosters renal repair. MSCs, mesenchymal stem cells; sFgl2, soluble fibrinogen-like protein 2; MPO, myeloperoxidase; I/R, ischemia-reperfusion; CitH3,citrullinated histone H3; IL-1β, interleukin-1 beta; IL-6, interleukin-6; TNF-α, tumor necrosis factor-alpha
